Equation: 5-aminopentanoate + 2-oxoglutarate = 5-oxopentanoate + L-glutamate
Participants:
- 5-aminopentanoate [5-aminopentanoic acid zwitterion]: CHEBI:356010; formula C5H11NO2, charge 0; SMILES [NH3+]CCCCC(=O)[O-]
- 2-oxoglutarate [2-oxoglutarate(2−)]: CHEBI:16810; formula C5H4O5, charge -2; SMILES O=C([O-])CCC(=O)C(=O)[O-]
- 5-oxopentanoate: CHEBI:16120; formula C5H7O3, charge -1; SMILES O=CCCCC(=O)[O-]
- L-glutamate [L-glutamate(1−)]: CHEBI:29985; formula C5H8NO4, charge -1; SMILES [NH3+][C@@H](CCC(=O)[O-])C(=O)[O-]
Reaction SMILES (left to right): [NH3+]CCCCC(=O)[O-].O=C([O-])CCC(=O)C(=O)[O-]>>[H]C(=O)CCCC(=O)[O-].[NH3+][C@@H](CCC(=O)[O-])C(=O)[O-]
Status: approved, chemically balanced.

Enzymes curated in Swiss-Prot (4 proteins, 3 organisms):
- Escherichia coli (strain K12): gabT (P22256; physiological direction left-to-right; experimental; PMID:30498244)
- Pseudomonas aeruginosa (strain ATCC 15692 / DSM 22644 / CIP 104116 / JCM 14847 / LMG 12228 / 1C / PRS 101 / PAO1): davT (Q9I6M4; experimental; PMID:17388807)
- Pseudomonas putida (strain ATCC 47054 / DSM 6125 / CFBP 8728 / NCIMB 11950 / KT2440): PP_4108 (Q88FI7; experimental; PMID:31064836); davT (Q88RB9; experimental; PMID:11679348)

Literature: PMID:17388807, PMID:1682209

Enzyme classification: EC 2.6.1.48, 5-aminovalerate transaminase
Gene Ontology function: GO:0047589 5-aminovalerate:2-oxoglutarate transaminase activity
Cross-references: KEGG R02274; MetaCyc VAGL-RXN
Rhea entry RHEA:10212.
